Source: MetaCyc pathway diagram

Processes:
1. H+ + glu => CO2 + 4-aminobutanoate
   catalysed by: glutamate decarboxylase; GAD-65; GadB (needs or is activated by Br, Cl, PLP, F) (inhibited by suberate, oxalate, succinate, chelidonate, maleate, azelate, fumarate, cyclogutamate, phthalate, protocatechuate, Hg2+, pimelate, (E)-glutaconate, gallate, adipate, Zn2+, chelidamate, malonate, 3,5-dihydroxybenzoate, Cu2+, terephthalate, Cd2+, 3-sulfanylpropanoate, 2-mercaptosuccinate, 4,5-dihydroxyisophthalate, 4-bromoisophthalate, isophthalate, acetylenedicarboxylate, glutarate); GAD-67; GadA (needs or is activated by PLP, F, Br, Cl) (inhibited by fumarate, phthalate, 3,5-dihydroxybenzoate, terephthalate, chelidonate, chelidamate, Cu2+, Zn2+, maleate, oxalate, (E)-glutaconate, pimelate, malonate, 4-bromoisophthalate, isophthalate, acetylenedicarboxylate, adipate, 2-mercaptosuccinate, 3-sulfanylpropanoate, Cd2+, glutarate, Hg2+, suberate, 4,5-dihydroxyisophthalate, gallate, protocatechuate, cyclogutamate, azelate, succinate)
2. 2-oxoglutarate + 4-aminobutanoate <=> glu + succinate semialdehyde
   catalysed by: GabT (needs or is activated by PLP) (inhibited by 5,5'-dithio-bis-2-nitrobenzoate, phenylhydrazine, N-ethylmaleimide, carboxymethoxylamine, Hg2+, hydroxylamine, gabaculine); GabT; PuuE; GABA-T (needs or is activated by PLP [mitochondrial matrix]) (inhibited by vigabatrin [mitochondrial matrix]); YGR019W
3. NAD+ + succinate semialdehyde + H2O => 2 H+ + NADH + succinate
   catalysed by: NAD-dependent succinate semialdehyde dehydrogenase; NAD-dependent succinate semialdehyde dehydrogenase (inhibited by ADP [mitochondrial matrix], PLP [mitochondrial matrix], 4-hydroxybenzaldehyde [mitochondrial matrix], ATP [mitochondrial matrix], NADH [mitochondrial matrix], AMP [mitochondrial matrix]); Sad; NmpF; PuuC; succinate semialdehyde dehydrogenase (needs or is activated by glutarate semialdehyde [mitochondrial matrix]) (inhibited by Cd2+ [mitochondrial matrix], Cu2+ [mitochondrial matrix], Cr3+ [mitochondrial matrix], Zn2+ [mitochondrial matrix], 4-hydroxybenzaldehyde [mitochondrial matrix], disulfiram [mitochondrial matrix], 3-hydroxybenzaldehyde [mitochondrial matrix], Hg2+ [mitochondrial matrix])
4. NAD(P)H + 2-oxoglutarate + H+ + ammonium <=> H2O + glu + NAD(P)+
   catalysed by: glutamate dehydrogenase; GDH (inhibited by GTP); glutamate dehydrogenase (inhibited by ammonia, oxaloacetate, citrate); Gdh; GDH

The pathway described above is: GABA shunt I

Identifier: GLUDEG-I-PWY
